A compound

Properties:
- Formula: C17H8Cl2F8N2O3
- Exact mass: 509.9784
- Mol weight: 511.15

Classification:
- Pesticides > Pesticides > Insect growth regulators > Chitin synthesis inhibitors

This compound is Lufenuron.
KEGG compound C18434

Comment:
- Same as: D08150

Cross-references:
- CAS: 103055-07-8
- PubChem: 124489108
- ChEBI: 39384
